Target: MORN5
Organism: Homo sapiens
Identifier: Q5VZ52
Protein name: MORN repeat-containing protein 5

Regulation collected from pathway and interaction resources:
AR (Androgen receptor) regulates transcription of MORN5 [HTRIdb; PMID 20610535]

Intercellular roles and location: intracellular